MNXR207230: reaction in the MetaNetX namespace

Reaction: hydrogencarbonate [side 1] + glutathione [side 1] + taurochenodeoxycholate [side 2] = hydrogencarbonate [side 2] + glutathione [side 2] + taurochenodeoxycholate [side 1]
Mass and charge balanced. Transport between compartments.
Compounds:
- hydrogencarbonate (MNXM1094693; chebi:17544), CHO3, charge -1, SMILES [H]OC(=O)[O-]
- glutathione (MNXM490899; chebi:57925), C10H16N3O6S, charge -1, SMILES [NH3+][C@@H](CCC(=O)N[C@@H](CS)C(=O)NCC(=O)[O-])C(=O)[O-]
- taurochenodeoxycholate (MNXM731821; chebi:9407), C26H44NO6S, charge -1, SMILES C[C@H](CCC(=O)NCCS(=O)(=O)[O-])[C@H]1CC[C@H]2[C@@H]3[C@H](O)C[C@@H]4C[C@H](O)CC[C@]4(C)[C@H]3CC[C@]12C

The same reaction in each source database:
- VMH r2142: Bicarbonate [cytosol] + Reduced glutathione [cytosol] + taurochenodeoxycholate [extracellular] => Bicarbonate [extracellular] + Reduced glutathione [extracellular] + taurochenodeoxycholate [cytosol]
